SREBP signaling
Bos taurus pathway, WikiPathways WP3194
This pathway was inferred from Homo sapiens pathway WP1982 with a 99.0% conversion rate.
Classified as: sterol regulatory element-binding protein signaling pathway; obsolete hypercholesterolemia; hepatocyte; cholesterol biosynthetic pathway; fatty acid biosynthetic pathway

Sterol regulatory element-binding proteins (SREBPs) are membrane-bound proteins that act as transcription factors. They regulate lipid, especially cholesterol, biosynthesis and uptake at a transcriptional level to maintain cellular lipid homeostasis. In addition, SREBP appears to be involved in a variety of other cellular processes. This pathway of SREBP focusses on the regulation of lipid metabolism by SREBP. The data on which this pathway is based, is derived from a variety of in vitro and in vivo studies using different species, including mouse, rat, hamster and human. 
This pathway served as the basis for a review about SREBP that was published in Genes and Nutrition: PubMed.

How the pathway is wired (the order is not curated; it follows the arrows of the diagram):
1. INSIG1 leads to degradation (stimulated by Insulin, UFAs; catalysed by AMFR)
2. SCAP [ER] binds SCAP:SREBF2:SREBF1 complex
3. SCAP:SREBF2:SREBF1 complex binds INSIG1:SCAP:INSIG2:SREBF2:SREBF1 complex (stimulated by Cholesterol)
4. SCAP:SREBF2:SREBF1 complex binds SAR1A:SCAP:SREBF2:SREBF1:SAR1B complex (inhibited by RNF139)
5. SAR1A:SCAP:SREBF2:SREBF1:SAR1B complex binds SEC13:SEC23A:SEC23B:SEC24A:SEC24B:SEC24C:SEC24D:SAR1A:SCAP:SREBF2:SREBF1:SAR1B:SEC31A:SEC31B complex
6. SEC13:SEC23A:SEC23B:SEC24A:SEC24B:SEC24C:SEC24D:SAR1A:SCAP:SREBF2:SREBF1:SAR1B:SEC31A:SEC31B complex leads to COPII coated vesicle (stimulated by AKT1, LPIN1, Glutamine; with Negative effect, Up regulation, Positive effect, Exact mechanism unknown, NR1H2 [nucleus], Cofactor [nucleus]; this step inhibits Inhibition; this step cleaves Cleavage; this step stimulates stimulation; this step -> Transcription-Translation (transcription/translation); this step catalyses Catalysis)
7. COPII coated vesicle leads to SCAP:SREBF2:SREBF1 complex
8. SCAP:SREBF2:SREBF1 complex cleaves SREBF1 (inhibited by FGF21 [nucleus], PUFAs; stimulated by MTOR, Glutamine; catalysed by MBTPS2 [golgi], MBTPS1 [golgi]; PMID 10500120)
9. SREBF1 binds SREBF1 [nucleus] (stimulated by KPNB1)
10. SREBF1 binds SREBF2 [nucleus]
11. SREBF1 [nucleus] modifies degradation (stimulated by GSK3A, CDK8)
12. (SEC23A, SEC23B, SEC24A, SEC24B, SEC24C, SEC24D) binds SEC13:SEC23A:SEC23B:SEC24A:SEC24B:SEC24C:SEC24D:SAR1A:SCAP:SREBF2:SREBF1:SAR1B:SEC31A:SEC31B complex
13. RNF139 leads to degradation (stimulated by Cholesterol)
14. (SEC13, SEC31A, SEC31B) binds SEC13:SEC23A:SEC23B:SEC24A:SEC24B:SEC24C:SEC24D:SAR1A:SCAP:SREBF2:SREBF1:SAR1B:SEC31A:SEC31B complex
15. (SAR1A, SAR1B) binds SAR1A:SCAP:SREBF2:SREBF1:SAR1B complex
16. PRKACA inhibits NR1H2 [nucleus]
17. Insulin stimulates CDK8 (dashed line)
18. Insulin stimulates PIK3CA
19. PIK3CA stimulates AKT1
20. AKT1 inhibits GSK3A
21. AKT1 stimulates MTOR
22. MTOR stimulates NR1H2 [nucleus] (dashed line)
23. MTOR inhibits LPIN1
24. RBP4 stimulates PPARGC1B [nucleus]
25. Glutamine stimulates SP1 [nucleus] (dashed line)
26. Lipogenic enzymes -- (ACACA, GPAM, FASN, DBI, ACLY, MDH1, PPARG, ACSS1, SCD) + Fatty acid synthesis
27. SREBF1 [nucleus] leads to (SREBF2, SREBF1) (stimulated by SIRT1, Glucose; inhibited by FGF21 [nucleus])
28. (SREBF2, SREBF1) binds SCAP:SREBF2:SREBF1 complex
29. (SREBF2, SREBF1) -- SREBF2 [nucleus]
30. bta-mir-33b (MIR33B) [nucleus] inhibits Fatty acid degradation
31. bta-mir-33b (MIR33B) [nucleus] inhibits Cholesterol efflux
32. INSIG1 [nucleus] leads to (INSIG1, INSIG2)
33. (INSIG1, INSIG2) binds INSIG1:SCAP:INSIG2:SREBF2:SREBF1 complex (stimulated by Oxysterols [ER])
34. ATF6 [nucleus] inhibits SREBF2 [nucleus]
35. Cholesterogenic enzymes leads to Cholesterol synthesis (with (HMGCR, LSS, HMGCS1, MVD, IDI1, FDPS, FDFT1, SQLE, CYP51A1))
36. Cholesterol synthesis leads to Cholesterol
37. Lipoprotein metabolism leads to Cholesterol uptake (with (LPL, LDLR, SCARB1))
38. Cholesterol uptake leads to Cholesterol
39. SIRT1 inhibits SREBF1
40. SIRT1 stimulates AMPK (PRKAA2, PRKAG2, PRKAG3, PRKAB2, PRKAA1, PRKAB1, PRKAG1); AMPK (PRKAA2, PRKAG2, PRKAG3, PRKAB2, PRKAA1, PRKAB1, PRKAG1) stimulates SIRT1
41. AMPK (PRKAA2, PRKAG2, PRKAG3, PRKAB2, PRKAA1, PRKAB1, PRKAG1) inhibits SREBF1
42. bta-mir-33a (MIR33A) [nucleus] inhibits Cholesterol efflux
43. INSIG2 [nucleus] leads to (INSIG1, INSIG2)
44. Cofactor [nucleus] -- Cofactor [nucleus]
45. Cofactor [nucleus] -- Gene [nucleus]
46. Gene [nucleus] -- Gene [nucleus]
47. SRE [nucleus] -- SRE [nucleus]
48. SRE [nucleus] -> Gene [nucleus] (transcription/translation)

Also drawn, without a connecting line: (NFYA, CREB1, SP1, YY1, MED15)

Members (70): PRKACA, SCAP, CDK8, PRKAA2, CATHL3, PRKAG2, AKT1, AMFR, PRKAG3, KPNB1, SREBF2, MIR33B, PIK3CA, INSIG1, LPIN1, NR1H2, NFYA, PRKAB2, RNF139, SREBF1, ATF6, PRKAA1, MBTPS1, FGF21, GSK3A, PRKAB1, RBP4, MIR33A, PRKAG1, MTOR, HMGCR, SIRT1, INSIG2, SAR1A, SAR1B, SEC23A, SEC23B, SEC24A, SEC24B, SEC24C, SEC24D, SEC13, SEC31A, SEC31B, MBTPS2, CREB1, SP1, YY1, PPARGC1B, MED15, LSS, HMGCS1, MVD, IDI1, FDPS, FDFT1, SQLE, CYP51A1, LPL, LDLR, SCARB1, ACACA, GPAM, FASN, DBI, ACLY, MDH1, PPARG, ACSS1, SCD

Compounds: Glucose (HMDB0000122), PUFAs (CHEBI:26208), Cholesterol (HMDB0000067), UFAs (CHEBI:26208), Glutamine (HMDB0000641), Oxysterols (CHEBI:53030)

Diagram labels: Legend; Nucleus; Golgi
Notes on components:
- PUFAs: Inhibition of SREBP1 processing
- MED15: activator recruited cofactor (ARC)-mediator activator complex
Literature for components:
- SCAP: PMID 11358865
- CDK8: PMID 22684109
- Insulin: PMID 19158095, 19759400
- Glucose: PMID 22031849, 21240525
- PUFAs: PMID 20145241
- AKT1: PMID 20117946
- AMFR: PMID 17043353
- KPNB1: PMID 10397761
- UFAs: PMID 18835813
- Glutamine: PMID 21696544
- bta-mir-33b (MIR33B): PMID 22436747
- LPIN1: PMID 21816276
- NR1H2: PMID 15266058, 16831124
- Oxysterols: PMID 17428920
- RNF139: PMID 19706601
- ATF6: PMID 14765107
- MBTPS1: PMID 9488713
- FGF21: PMID 21664250
- GSK3A: PMID 19126544
- RBP4: PMID 23300015
- bta-mir-33a (MIR33A): PMID 22436747
- MTOR: PMID 20670887, 22927400
- SIRT1: PMID 20817729, 20103737, 20595232
- SREBF1: PMID 8402897, 22154484
- MBTPS2: PMID 10805775
- SP1: PMID 11591434
- YY1: PMID 10318878, 10224053
- PPARGC1B: PMID 15680331
- MED15: PMID 16799563
- SIRT1: PMID 22984430
References:
- Lee JN et al. (2006) Sterol-regulated degradation of Insig-1 mediated by the membrane-bound ubiquitin ligase gp78. J Biol Chem. PMID 17043353
- Jeon TI et al. (2012) SREBPs: metabolic integrators in physiology and metabolism. Trends Endocrinol Metab. PMID 22154484
- Walker AK et al. (2010) Conserved role of SIRT1 orthologs in fasting-dependent inhibition of the lipid/cholesterol regulator SREBP. Genes Dev. PMID 20595232
- Yang F et al. (2006) An ARC/Mediator subunit required for SREBP control of cholesterol and lipid homeostasis. Nature. PMID 16799563
- Matsuda M et al. (2001) SREBP cleavage-activating protein (SCAP) is required for increased lipid synthesis in liver induced by cholesterol deprivation and insulin elevation. Genes Dev. PMID 11358865
- Brown MS et al. (1999) A proteolytic pathway that controls the cholesterol content of membranes, cells, and blood. Proc Natl Acad Sci U S A. PMID 10500120
- Uttarwar L et al. (2011) SREBP-1 Activation by Glucose Mediates TGFخ² Upregulation in Mesangial Cells. Am J Physiol Renal Physiol. PMID 22031849
- Xia M et al. (2013) Retinol binding protein 4 stimulates hepatic SREBP-1 and increases lipogenesis through PGC-1beta-dependent pathway. Hepatology. PMID 23300015
- Chen G et al. (2004) Central role for liver X receptor in insulin-mediated activation of Srebp-1c transcription and stimulation of fatty acid synthesis in liver. Proc Natl Acad Sci U S A. PMID 15266058
- Engelking LJ et al. (2004) Overexpression of Insig-1 in the livers of transgenic mice inhibits SREBP processing and reduces insulin-stimulated lipogenesis. J Clin Invest. PMID 15085196
- Lin J et al. (2005) Hyperlipidemic effects of dietary saturated fats mediated through PGC-1beta coactivation of SREBP. Cell. PMID 15680331
- Ye J et al. (2000) Asparagine-proline sequence within membrane-spanning segment of SREBP triggers intramembrane cleavage by site-2 protease. Proc Natl Acad Sci U S A. PMID 10805775
- Yellaturu CR et al. (2009) Insulin enhances the biogenesis of nuclear sterol regulatory element-binding protein (SREBP)-1c by posttranscriptional down-regulation of Insig-2A and its dissociation from SREBP cleavage-activating protein (SCAP).SREBP-1c complex. J Biol Chem. PMID 19759400
- Ericsson J et al. (1999) YY1 is a negative regulator of transcription of three sterol regulatory element-binding protein-responsive genes. J Biol Chem. PMID 10318878
- Inoue J et al. (2011) Glutamine stimulates the gene expression and processing of sterol regulatory element binding proteins, thereby increasing the expression of their target genes. FEBS J. PMID 21696544
- Krycer JR et al. (2010) The Akt-SREBP nexus: cell signaling meets lipid metabolism. Trends Endocrinol Metab. PMID 20117946
- Bengoechea-Alonso MT et al. (2009) A phosphorylation cascade controls the degradation of active SREBP1. J Biol Chem. PMID 19126544
- Li Y et al. (2011) AMPK phosphorylates and inhibits SREBP activity to attenuate hepatic steatosis and atherosclerosis in diet-induced insulin-resistant mice. Cell Metab. PMID 21459323
- Irisawa M et al. (2009) The sterol-sensing endoplasmic reticulum (ER) membrane protein TRC8 hampers ER to Golgi transport of sterol regulatory element-binding protein-2 (SREBP-2)/SREBP cleavage-activated protein and reduces SREBP-2 cleavage. J Biol Chem. PMID 19706601
- Bennett MK et al. (1999) Co-stimulation of promoter for low density lipoprotein receptor gene by sterol regulatory element-binding protein and Sp1 is specifically disrupted by the yin yang 1 protein. J Biol Chem. PMID 10224053
- Daemen S et al. (2013) A pathway approach to investigate the function and regulation of SREBPs. Genes Nutr. PMID 23516131
- Zhang Y et al. (2011) The link between fibroblast growth factor 21 and sterol regulatory element binding protein 1c during lipogenesis in hepatocytes. Mol Cell Endocrinol. PMID 21664250
- Sakai J et al. (1998) Cleavage of sterol regulatory element-binding proteins (SREBPs) at site-1 requires interaction with SREBP cleavage-activating protein. Evidence from in vivo competition studies. J Biol Chem. PMID 9488713
- Shimano H (2001) Sterol regulatory element-binding proteins (SREBPs): transcriptional regulators of lipid synthetic genes. Prog Lipid Res. PMID 11591434
- Gong Y et al. (2006) Sterol-regulated ubiquitination and degradation of Insig-1 creates a convergent mechanism for feedback control of cholesterol synthesis and uptake. Cell Metab. PMID 16399501
- Dأ¼vel K et al. (2010) Activation of a metabolic gene regulatory network downstream of mTOR complex 1. Mol Cell. PMID 20670887
- Sun LP et al. (2005) Insig required for sterol-mediated inhibition of Scap/SREBP binding to COPII proteins in vitro. J Biol Chem. PMID 15899885
- Zhao X et al. (2012) Regulation of lipogenesis by cyclin-dependent kinase 8-mediated control of SREBP-1. J Clin Invest. PMID 22684109
- Zeng L et al. . PMID 14765107
- Yokoyama C et al. (1993) SREBP-1, a basic-helix-loop-helix-leucine zipper protein that controls transcription of the low density lipoprotein receptor gene. Cell. PMID 8402897
- Hao J et al. (2011) PI3K/Akt pathway mediates high glucose-induced lipogenesis and extracellular matrix accumulation in HKC cells through regulation of SREBP-1 and TGF-خ²1. Histochem Cell Biol. PMID 21240525
- Defour A et al. (2012) Sirtuin 1 regulates SREBP-1c expression in a LXR-dependent manner in skeletal muscle. PLoS One. PMID 22984430
- Nagoshi E et al. (1999) Nuclear import of sterol regulatory element-binding protein-2, a basic helix-loop-helix-leucine zipper (bHLH-Zip)-containing transcription factor, occurs through the direct interaction of importin beta with HLH-Zip. Mol Biol Cell. PMID 10397761
- Sato R (2010) Sterol metabolism and SREBP activation. Arch Biochem Biophys. PMID 20541520
- Yamamoto T et al. (2007) Protein kinase A suppresses sterol regulatory element-binding protein-1C expression via phosphorylation of liver X receptor in the liver. J Biol Chem. PMID 17296605
- Ruderman NB et al. (2010) AMPK and SIRT1: a long-standing partnership? Am J Physiol Endocrinol Metab. PMID 20103737
- Yellaturu CR et al. (2009) Insulin enhances post-translational processing of nascent SREBP-1c by promoting its phosphorylation and association with COPII vesicles. J Biol Chem. PMID 19158095
- Takeuchi Y et al. (2010) Polyunsaturated fatty acids selectively suppress sterol regulatory element-binding protein-1 through proteolytic processing and autoloop regulatory circuit. J Biol Chem. PMID 20145241
- Radhakrishnan A et al. (2007) Sterol-regulated transport of SREBPs from endoplasmic reticulum to Golgi: oxysterols block transport by binding to Insig. Proc Natl Acad Sci U S A. PMID 17428920
- Dif N et al. (2006) Insulin activates human sterol-regulatory-element-binding protein-1c (SREBP-1c) promoter through SRE motifs. Biochem J. PMID 16831124
- Peterson TR et al. (2011) mTOR complex 1 regulates lipin 1 localization to control the SREBP pathway. Cell. PMID 21816276
- Lee JN et al. (2008) Unsaturated fatty acids inhibit proteasomal degradation of Insig-1 at a postubiquitination step. J Biol Chem. PMID 18835813
- Owen JL et al. (2012) Insulin stimulation of SREBP-1c processing in transgenic rat hepatocytes requires p70 S6-kinase. Proc Natl Acad Sci U S A. PMID 22927400
- Ponugoti B et al. (2010) SIRT1 deacetylates and inhibits SREBP-1C activity in regulation of hepatic lipid metabolism. J Biol Chem. PMID 20817729
- Rottiers V et al. (2012) MicroRNAs in metabolism and metabolic disorders. Nat Rev Mol Cell Biol. PMID 22436747